A drug

Properties:
* Formula: C9030H13932N2400O2670S74
* Exact mass: 201080.7513
* Mol weight: 201206.67

Efficacy:
* Anti-inflammatory, Antirheumatic

Diseases:
* Cryopyrin-associated periodic syndromes

Targets:
* IL1

Pathways of the targets:
* MAPK signaling pathway (hsa04010)
* Cytokine-cytokine receptor interaction (hsa04060)
* NF-kappa B signaling pathway (hsa04064)
* Toll-like receptor signaling pathway (hsa04620)

Class:
* Immunological agent
* DG02019  Interleukin inhibitor

The drug described above: Rilonacept (USAN/INN)
KEGG drug D06635
Also called: Arcalyst (TN)

Classification:
* Anatomical Therapeutic Chemical (ATC) classification > L ANTINEOPLASTIC AND IMMUNOMODULATING AGENTS > L04 IMMUNOSUPPRESSANTS > L04A IMMUNOSUPPRESSANTS > L04AC Interleukin inhibitors > L04AC04 Rilonacept
* USP drug classification > Immunological Agents > Immunological Agents, Other > Interleukin Blockers > Rilonacept
* Drug groups > Immunological agent > DG02019  Interleukin inhibitor
* Drug classes > Immunological agent > DG02019  Interleukin inhibitor
* Target-based classification of drugs > Signaling molecules and receptors > Cytokines > Interleukins > IL1
* New drug approvals in the USA [br08319.html] > New molecular entities and new therapeutic biological products
* New drug approvals in the USA, Europe and Japan [br08328.html] > Approval dates by FDA, EMA and PMDA

Comment:
* Rilonacept is IL-1 receptor fusion protein consisting of the Fc portion of human IgG1 and the human IL-1 receptor.
* ATC code: L04AC04
* Product: D06635<US>

Cross-references:
* CAS: 501081-76-1
* PubChem: 47208286
